Candidate Homo sapiens genes, from OCR of the figure and alias matching: MYD88, TRAF6, TRAF3, IRF3

Caption: A simplified diagrammatic representation of toll‐like receptor (TLR) mediated pathways leading to inflammation and apoptosis in neurodegenerative conditions. AP‐1, activator protein 1; Erk, extracellular regulated kinase; IFN, interferon; IKK, inhibitory kappa B kinase; IRAK, interleukin‐1 receptor‐associated kinase; IRF, interferon regulatory factor; JNK, c‐Jun N‐terminal kinase; MAPK, mitogen activated protein kinase; MyD88, myeloid differentiation primary response 88; NFKB, nuclear factor kappa B; Nrf2, nuclear factor erythroid 2‐related factor 2; PAMPs, pathogen‐associated molecular patterns; TAK, transforming growth factor beta‐activated kinase; TBK, TANK‐binding kinase; TRAF, tumor necrosis factor‐receptor associated factor; TRIF, TIR‐domain‐containing adaptor‐inducing interferon‐β
Paper: Navigating the cholesterol maze: Key insights on use of statins in neurodegenerative disorders. Jun Han Kuan, et al. Neuroprotection. 2026 Mar;4(1). PMC13097634, F1
Pathway figure: Simplified diagrammatic representation of toll‐like receptor (TLR) mediated pathways leading to inflammation and apoptosis in neurodegenerative conditions
